# HisR regulon

Organism: Thermoanaerobacter tengcongensis MB4
Source: RegPrecise 3
Regulator type: Transcription factor
Regulation mode: repressor
Size: 9 genes in 1 operons
Method: comparative genomics reconstruction; positions are relative to the first gene's start codon

Regulated operons:
- hisZ-hisG-hisD-hisC-hisB-hisH-hisA-hisF-hisIE. Site: TACTTTATCACGTTACAAAG at -43 (score 5.3). Genes: hisZ (TTE2140): ATP phosphoribosyltransferase regulatory subunit (EC 2.4.2.17); hisG (TTE2139): ATP phosphoribosyltransferase catalytic subunit (EC 2.4.2.17); hisD (TTE2138): Histidinol dehydrogenase (EC 1.1.1.23); hisC (TTE2137): Histidinol-phosphate aminotransferase (EC 2.6.1.9); hisB (TTE2136): Imidazoleglycerol-phosphate dehydratase (EC 4.2.1.19); hisH (TTE2135): Imidazole glycerol phosphate synthase amidotransferase subunit (EC 2.4.2.-); hisA (TTE2134): Phosphoribosylformimino-5-aminoimidazole carboxamide ribotide isomerase (EC 5.3.1.16); hisF (TTE2133): Imidazole glycerol phosphate synthase cyclase subunit (EC 4.1.3.-); hisIE (TTE2132): Phosphoribosyl-AMP cyclohydrolase (EC 3.5.4.19) / Phosphoribosyl-ATP pyrophosphatase (EC 3.6.1.31).

Biological process: Histidine biosynthesis
Effector: Histidine
Regulator family: TrpR
Regulator locus tag: TTE0603
Regulog: HisR - Thermoanaerobacterales
